MNXR173490: alpha-Pinene monooxygenase

Reaction: NADH + (1R,5R)-alpha-pinene + H(+) + O2 = alpha-Pinene-oxide + NAD(+) + H2O
Mass and charge balanced.
Compounds:
- NADH (MNXM10; chebi:57945), C21H27N7O14P2, charge -2, SMILES NC(=O)C1=CN([C@@H]2O[C@H](COP(=O)([O-])OP(=O)([O-])OC[C@H]3O[C@@H](N4C=NC5=C4N=CN=C5N)[C@H](O)[C@@H]3O)[C@@H](O)[C@H]2O)C=CC1
- (1R,5R)-alpha-pinene (MNXM1364658; chebi:28261), C10H16, charge 0, SMILES CC1=CC[C@@H]2C[C@H]1C2(C)C
- H(+) (MNXM1; mnx:PROTON), H, charge 1, SMILES [H+]
- O2 (MNXM735438; chebi:15379), O2, charge 0, SMILES O=O
- alpha-Pinene-oxide (MNXM2972; keggC:C02759), C10H16O, charge 0, SMILES CC12OC1C[C@@H]1C[C@H]2C1(C)C
- NAD(+) (MNXM8; chebi:57540), C21H26N7O14P2, charge -1, SMILES NC(=O)C1=CC=C[N+]([C@@H]2O[C@H](COP(=O)([O-])OP(=O)([O-])OC[C@H]3O[C@@H](N4C=NC5=C4N=CN=C5N)[C@H](O)[C@@H]3O)[C@@H](O)[C@H]2O)=C1
- H2O (WATER; mnx:WATER), H2O, charge 0, SMILES [H]O[H]
EC numbers: 1.14.13.-

The same reaction in each source database:
- ModelSEED rxn15612 (alpha-Pinene monooxygenase; R06406): NADH + O2 + H+ + (+)-alpha-Pinene = H2O + NAD + alpha-Pinene-oxide
